Pathway: riboflavin biosynthesis
Organism: Bdellovibrio bacteriovorus (strain ATCC 15356 / DSM 50701 / NCIMB 9529 / HD100)

Class: Cofactor biosynthesis

Sub-pathway: riboflavin from 2-hydroxy-3-oxobutyl phosphate and 5-amino-6-(D-ribitylamino)uracil
Step 1 of 2: 6,7-dimethyl-8-ribityllumazine synthase, gene ribH (Bd3037), UniProt P61720, EC 2.5.1.78
  (2S)-2-hydroxy-3-oxobutyl phosphate + 5-amino-6-(D-ribitylamino)uracil = 6,7-dimethyl-8-(1-D-ribityl)lumazine + phosphate + 2 H2O + H(+) [RHEA:26152]
  Evidence for the pathway: by sequence model
